Pathway: L-tryptophan biosynthesis
Organism: Yersinia pestis bv. Antiqua (strain Angola)

Class: Amino-acid biosynthesis

Sub-pathway: L-tryptophan from chorismate
Step 5 of 5: Tryptophan synthase alpha chain, gene trpA (YpAngola_A2317), UniProt A9R995, EC 4.2.1.20
  (1S,2R)-1-C-(indol-3-yl)glycerol 3-phosphate + L-serine = D-glyceraldehyde 3-phosphate + L-tryptophan + H2O [RHEA:10532]
  Evidence for the pathway: by sequence model
